EC 1.14.19.28: sn-1 stearoyl-lipid 9-desaturase

Reaction catalysed:
- a 1-octadecanoyl 2-acyl-glycerolipid + 2 reduced [2Fe-2S]-[ferredoxin] + O2 + 2 H(+) = a 1-[(9Z)-octadecenoyl]-2-acyl-glycerolipid + 2 oxidized [2Fe-2S]-[ferredoxin] + 2 H2O
Comments:
- The enzyme, characterized from cyanobacteria, introduces a cis double bond at carbon 9 of stearoyl groups (18:0) attached to the sn-1 position of glycerolipids.
- The enzyme is non-specific with respect to the polar head group of the glycerolipid.
Class: Oxidoreductases (EC 1.-.-.-) > Acting on paired donors, with incorporation or reduction of molecular oxygen. The oxygen incorporated need not be derived from O2 (EC 1.14.-.-) > With oxidation of a pair of donors resulting in the reduction of molecular oxygen to two molecules of water (EC 1.14.19.-)
Rhea reactions: a 1-octadecanoyl 2-acyl-glycerolipid + 2 reduced [2Fe-2S]-[ferredoxin] + O2 + 2 H(+) = a 1-[(9Z)-octadecenoyl]-2-acyl-glycerolipid + 2 oxidized [2Fe-2S]-[ferredoxin] + 2 H2O (RHEA:46772)
Cofactors recorded on its proteins: Fe(2+) (2)
Pathways recorded on its proteins:
- Lipid metabolism; polyunsaturated fatty acid biosynthesis (2)

Swiss-Prot proteins (2 in 2 organisms):
- Anabaena variabilis: desC (Q79F73)
- Synechocystis sp. (strain ATCC 27184 / PCC 6803 / Kazusa): desC (Q55406)
